ldh-lctP
Bacillus subtilis 168, DBTBS 4.1

Genes; Synonyms; Direction; Genome position; function, COG ID and conserved groups, where given
ldh; lctE; +; 329774..330739; COG0039C; ldh-BAC ldh-STA ldh-STR ldh-STA
lctP; ycgC; +; 330771..332396; COG1620C; lctP-STA lldP-1-BAC
Operon evidence: Northern blotting (2.7 kb transcript)
Reference: Cruz Ramos H, et al. (2000)
Comments: BSORF lists a 2.6 kb and a 1.5 kb transcript, both hybridizing to the lctP probe.
Binding factor
Regulation; Location; Absolute position; Binding seq.(cis-element); Experimental evidence
AlsR; Positive; ND; ND; ND
Cruz Ramos H, et al. (2000): GS
ResD; Positive; ND; ND; ND
Cruz Ramos H, et al. (2000): RG DB
SigA; Promoter; -39:+9; 329676..329723; TCTCTTGCAAAAGTTTGTGAAGTGTTGCACAATATAAATGTGAAATAC
Cruz Ramos H, e al. (2000): PE
YdiH; Negative; -39:+9; 329676..329723; TCTCTTGCAAAAGTTTGTGAAGTGTTGCACAATATAAATGTGAAATAC
Larsson JT, et al. (2005): RG DB
YdiH; Negative; -8:+46; 329707..329760; ATATAAATGTGAAATACTTCACAAACAAAAAGACATCAAAGAGAAACATACCCT
Larsson JT, et al. (2005): RG DB
ArfM; Positive; ND; ND; ND
Marino M, et al. (2001): RG DB
Terminator sequence; Absolute position; Position from stop codon; Free energy [kcal/mol]
Downstream of
AAAAAGCAGTACATGCCCAGCATGTACTGCTTTTTTTATGTTAAT >>>>>>>>>>> <<<<<<<<<<<
lctP
